Organism: Plasmodium falciparum 3D7
Source: Malaria Parasite Metabolic Pathways (MPMP)

Roles in the map and the genes that fill them:
- PF3D7_0305600
- PF3D7_1332600: DNA-(apurinic or apyrimidinic site) lyase 1
- PF3D7_0614800
- PF3D7_1129500: A/G-specific adenine glycosylase, putative
- PF3D7_1430600
- PF3D7_0917100: N-glycosylase/DNA lyase, putative
- PF3D7_0408500
- PF3D7_1008200: flap endonuclease, putative
- PF3D7_0710400: DNA repair protein RAD14, putative
- PF3D7_1363200: bifunctional polynucleotide phosphatase/kinase
- PF3D7_0817400: phosphatase, putative
- PF3D7_1234300
- PF3D7_0630300: DNA polymerase epsilon catalytic subunit A, putative
- PF3D7_1017000: DNA polymerase delta catalytic subunit
- PF3D7_1037000: DNA polymerase zeta catalytic subunit, putative
- PF3D7_0910500
- PF3D7_1357500: DNA helicase, putative
- PF3D7_1343400: DNA repair protein RAD5, putative
- PF3D7_0918600: ATP-dependent DNA helicase Q1; bloom protein homolog
- PF3D7_0216000
- PF3D7_0310500
- PF3D7_0504200: ATP-dependent RNA helicase ddx27, putative
- PF3D7_0504400: ATP-dependent helicase, putative
- PF3D7_0623700: ATP-dependent RNA helicase suv3, putative
- PF3D7_0604600
- PF3D7_1429900: ADP-dependent DNA helicase RecQ
- PF3D7_1331100: DNA polymerase theta, putative
- PF3D7_0809700
- PF3D7_1106000: RuvB-like helicase 2
- PF3D7_1362200: RuvB-like helicase 3
- PF3D7_1415000: uracil-DNA glycosylase
- PF3D7_1314900: general transcription factor IIH subunit 2
- PF3D7_1353500
- PF3D7_1037600: TFIIH basal transcription factor complex helicase XBP subunit, putative
- PF3D7_1441900: RNA polymerase II transcription factor B subunit 5, putative
- PF3D7_1244200
- PF3D7_1432600: conserved Plasmodium protein, unknown function
- PF3D7_0107800: double-strand break repair protein MRE11
- PF3D7_1010200: DNA2/NAM7 helicase, putative
- PF3D7_0203300: ERCC1 nucleotide excision repair protein, putative
- PF3D7_1363500: CCR4 domain-containing protein 2, putative
- PF3D7_0206000: DNA repair protein RAD2, putative
- PF3D7_0605800
- PF3D7_0803400
- PF3D7_0934100
- PF3D7_1011700: DNA repair protein RAD23, putative
- PF3D7_1250800: DNA repair protein rhp16, putative
- PF3D7_1368800: DNA repair endonuclease XPF, putative
- PF3D7_0908000: plasma membrane protein 1, putative
- PF3D7_1412000
- PF3D7_1411900: p1/s1 nuclease, putative
- PF3D7_1408400: FANCJ-like helicase, putative
- PF3D7_1201500: XPA binding protein 1, putative
- PF3D7_1349800: GPN-loop GTPase, putative
- PF3D7_1235900: pre-mRNA-splicing factor SYF1, putative
- PF3D7_0917700: GPN-loop GTPase, putative
- PF3D7_0111300: p-loop containing nucleoside triphosphate hydrolase, putative
- PF3D7_0219600: replication factor c subunit 1
- PF3D7_0218000
- PF3D7_1463200: replication factor C subunit 3, putative
- PF3D7_1241700: replication factor C subunit 4, putative
- PF3D7_1111100
- PF3D7_1477000
- PF3D7_0904800: replication protein A1, small fragment
- PF3D7_1442100: replication factor A protein 3, putative
- PF3D7_1361900: proliferating cell nuclear antigen 1
- PF3D7_1226600: proliferating cell nuclear antigen 2
- PF3D7_1304100: DNA ligase I
- PF3D7_1411400: plastid replication-repair enzyme
- PF3D7_0203900: 5'-3' exonuclease, putative
- PF3D7_0204600
- PF3D7_0725000
- PF3D7_1362500
- PF3D7_0105900
- PF3D7_0204800
- PF3D7_1449700
- PF3D7_0824100: 3'-5' exonuclease, putative
- PF3D7_1337300: exoribonuclease, putative
- PF3D7_1427500: DNA mismatch repair protein MSH2, putative
- PF3D7_0706700: DNA mismatch repair protein MSH2, putative
- PF3D7_1117800: DNA mismatch repair protein MLH
- PF3D7_0726300: DNA mismatch repair protein PMS1, putative
- PF3D7_0505500: DNA mismatch repair protein MSH6, putative
- PF3D7_1405400: DNA mismatch repair protein, putative
- PF3D7_0720800: Ham1-like protein, putative
- PF3D7_0409600: replication protein A1, large subunit
- PF3D7_1217100: meiotic recombination protein SPO11, putative
- PF3D7_1031300
- PF3D7_1107400: DNA repair protein RAD51
- PF3D7_0816800: meiotic recombination protein DMC1, putative
- PF3D7_0625300

Pathway name: Genes involved in DNA repair

Category: Genetic Information Processing > Replication
